Pathway: GMP biosynthesis via salvage pathway
Organism: Haemophilus ducreyi (strain 35000HP / ATCC 700724)

Class: Purine metabolism

Sub-pathway: GMP from guanine
Step 1 of 1: Xanthine-guanine phosphoribosyltransferase, gene gpt (HD_1831), UniProt Q7VKP2, EC 2.4.2.-, 2.4.2.22
  guanine + 5-phospho-alpha-D-ribose 1-diphosphate => GMP + diphosphate [RHEA:25424]
  xanthine + 5-phospho-alpha-D-ribose 1-diphosphate => XMP + diphosphate [RHEA:10800]
  hypoxanthine + 5-phospho-alpha-D-ribose 1-diphosphate => IMP + diphosphate [RHEA:17973]
  Cofactors: Mg(2+)
  Location: Cell inner membrane; Peripheral membrane protein
  Function: Purine salvage pathway enzyme that catalyzes the transfer of the ribosyl-5-phosphate group from 5-phospho-alpha-D-ribose 1-diphosphate (PRPP) to the N9 position of the 6-oxopurines guanine and xanthine to form the corresponding ribonucleotides GMP (guanosine 5'-monophosphate) and XMP (xanthosine 5'-monophosphate), with the release of PPi. To a lesser extent, also acts on hypoxanthine.
  Evidence for the pathway: by sequence model
